MNXR177418: RXN-9129.c

Reaction: (S)-usnate + H2O = H(+) + hydratedusnate
Mass and charge balanced.
Compounds:
- (S)-usnate (MNXM1369158; seedM:cpd06990), C18H15O7, charge -1, SMILES CC(=O)C1=C2OC3=CC(=O)C(C(C)=O)=C([O-])[C@@]3(C)C2=C(O)C(C)=C1O
- H2O (WATER; mnx:WATER), H2O, charge 0, SMILES [H]O[H]
- H(+) (MNXM1; mnx:PROTON), H, charge 1, SMILES [H+]
- hydratedusnate (MNXM478317; metacycM:CPD-9639), C18H16O8, charge -2, SMILES CC(=O)C1=C(O)C(C2(C)C([O-])=CC(=O)C(C(C)=O)=C2[O-])=C(O)C(C)=C1O

The same reaction in each source database:
- ModelSEED rxn25379 (RXN-9129.c): H+ + 2-acetyl-4-(3-acetyl-2,4,6-trihydroxy-5-methylphenyl)-3,5-dihydroxy-4-methylcyclohexa-2,5-dien-1-one = H2O + (S)-usnate
